ada2b (ZFIN:ZDB-GENE-041210-77)
Organism: Danio rerio
Type: Gene Ontology causal activity model

Annotated activities:
- ada2b acts causally upstream of or within neutrophil differentiation [mutant phenotype: PMID 24552284]
- ada2b acts causally upstream of or within blood vessel endothelial cell differentiation [mutant phenotype: PMID 24552284]